bemesetron
organism not stated, Comparative Toxicogenomics Database, MeSH C042253

Bemesetron results in decreased activity of protein:
- HTR3A (PMID 9736758)

Interactions in context:
- bemesetron results in decreased activity of [HTR3A protein binds to CHRNA4 protein] (PMID 9736758)
